# B4galnt1, beta-1,4-N-acetyl-galactosaminyl transferase 1 (Mus musculus)

Lipid-related gene in the LIPID MAPS Proteome Database (LMP002907). Gene ID 14421. UniProt Q09200, Q3UN35.

Synonyms: 4933429D13Rik; Gal-NAc-T; GalNAc-T; GalNAcT; Galgt1; Ggm-2; Ggm2
Alternate names: beta-1,4 N-acetylgalactosaminyltransferase 1; beta1,4GalNAC-T; GM2/GD2 synthase; (N-acetylneuraminyl)-galactosylglucosylceramide; UDP-N-acetyl-alpha-D-galactosamine:(N-acetylneuraminyl)-galactosylglucosylceramide-beta-1, 4-N-acetylgalactosaminyltransferase
Map Location: 10 D3 10 74.5 cM
EC Number: 2.4.1.92
Catalytic Activity: UDP-N-acetyl-alpha-D-galactosamine + O-(N- acetyl-alpha-neuraminyl)-(2->3)-O-beta-D-galactopyranosyl-(1->4)- beta-D-glucopyranosyl-(1<->1)-ceramide = UDP + O-2-(acetylamino)- 2-deoxy-beta-D-galactopyranosyl-(1->4)-O-(N-acetyl-alpha- neuraminyl-(2->3))-O-beta-D-galactopyranosyl-(1->4)-beta-D- glucopyranosyl-(1<->1)-ceramide.
Function: Involved in the biosynthesis of gangliosides GM2, GD2 and GA2.
Pathway: Protein modification; protein glycosylation.
Similarity: Belongs to the glycosyltransferase 2 family. {ECO:0000305}.
Subcellular Location: Golgi apparatus membrane; Single-pass type II membrane protein.
Subunit: Homodimer; disulfide-linked. {ECO:0000250}.
Tissue Specificity: Most abundant in brain, liver, lung, spleen and testis.
KEGG pathways: Glycosphingolipid biosynthesis - ganglio series; Metabolic pathways
GO function: (N-acetylneuraminyl)-galactosylglucosylceramide N-acetylgalactosaminyltransferase activity (IEA)
GO process: ganglioside biosynthetic process (IMP); glycosphingolipid metabolic process (IMP); lipid glycosylation (IEA); lipid storage (IGI); protein glycosylation (IEA); spermatogenesis (IMP)
GO component: integral component of Golgi membrane (IEA); plasma membrane (IEA)
Domains: Ganglioside GM2 synthase; Glycosyltransferase 2-like; Nucleotide-diphospho-sugar transferases